Category: Normal mammary epithelial cells
Organism: Homo sapiens
Source: UniProt tissue, tissue

Members (3):
- IRF6, PIH1D1, SERPINB5